Herrgård2008_MetabolicNetwork_Yeast (BioModels MODEL0072364382): Methionine Metabolism
Organism: Saccharomyces cerevisiae
22 reactions.

reaction | equation | compartment | EC | gene rule | PMID
homoserine O-trans-acetylase | Acetyl-CoA + L-Homoserine <=> O-Acetyl-L-homoserine + CoA | cytoplasm | 2.3.1.31 | - | 16232856
O-acetylhomoserine (thiol)-lyase | O-Acetyl-L-homoserine + Methanethiol <=> Acetate + H+ + L-Methionine | cytoplasm | 2.5.1.49 | - | 15042590
O-acetylhomoserine (thiol)-lyase | O-Acetyl-L-homoserine + Hydrogen sulfide <=> Acetate + H+ + L-Homocysteine | cytoplasm | 2.5.1.49 | - | 15042590
metb1 | O-Acetyl-L-homoserine + L-Cysteine <=> Acetate + L-Cystathionine + H+ | cytoplasm | 2.5.1.48 | - | 10821189
metb1 | O-Acetyl-L-homoserine + L-Cysteine <=> Acetate + L-Cystathionine + H+ | cytoplasm | 2.5.1.48 | - | 10821189
cystathionine g-lyase | L-Cystathionine + H2O <=> 2-Oxobutanoate + L-Cysteine + Ammonium | cytoplasm | 4.4.1.1 | - | 1577698
O-succinylhomoserine lyase (L-cysteine) | L-Cysteine + O-Succinyl-L-homoserine <=> L-Cystathionine + H+ + Succinate | cytoplasm | - | - | 8511969
cystathionine b-lyase | L-Cystathionine + H2O <=> L-Homocysteine + Ammonium + Pyruvate | cytoplasm | 4.4.1.8 | - | 10922376
adenosylhomocysteinase | S-Adenosyl-L-homocysteine + H2O <=> Adenosine + L-Homocysteine | cytoplasm | 3.3.1.1 | - | 15556636
methionine synthase | 5-Methyltetrahydrofolate + L-Homocysteine <=> H+ + L-Methionine + 5,6,7,8-Tetrahydrofolate | cytoplasm | 2.1.1.14 | - | 16083849
methionine adenosyltransferase | ATP + H2O + L-Methionine <=> S-Adenosyl-L-methionine + Phosphate + Diphosphate | cytoplasm | 2.5.1.6 | - | 194884
adenosylmethionine decarboxylase | S-Adenosyl-L-methionine + H+ <=> S-Adenosylmethioninamine + CO2 | cytoplasm | 4.1.1.50 | - | 3087344
diphthine synthase | S-Adenosyl-L-methionine + 2-(3-Carboxy-3-aminopropyl)-L-histidine <=> S-Adenosyl-L-homocysteine + 2-[3-Carboxy-3-(methylammonio)propyl]-L-histidine + H+ | cytoplasm | 2.1.1.98 | - | 1508200
methionine adenosyltransferase | ATP + H2O + L-Methionine <=> S-Adenosyl-L-methionine + Phosphate + Diphosphate | cytoplasm | 2.5.1.6 | - | 194884
5-methyltetrahydropteroyltriglutamate-homocysteine S-methyltransferase | L-Homocysteine + 5-Methyltetrahydropteroyltri-L-glutamate <=> Tetrahydropteroyltri-L-glutamate + L-Methionine | cytoplasm | 2.1.1.14 | - | 3542720
2-keto-4-methylthiobutyrate transamination | 2-keto-4-methylthiobutyrate + L-Glutamate <=> 2-Oxoglutarate + L-Methionine | cytoplasm | - | - | 14506228
cystathionine b-lyase | L-Cystathionine + H2O <=> L-Homocysteine + Ammonium + Pyruvate | cytoplasm | 4.4.1.8 | - | 10922376
O-succinylhomoserine lyase (elimination) | H2O + O-Succinyl-L-homoserine <=> 2-Oxobutanoate + H+ + Ammonium + Succinate | cytoplasm | 2.5.1.48 | - | -
5'-methylthioadenosine phosphorylase | 5-Methylthioadenosine + Phosphate <=> 5-Methylthio-5-deoxy-D-ribose 1-phosphate + Adenine | cytoplasm | - | - | 14506228
5-methylthioribose-1-phosphate isomerase | 5-Methylthio-5-deoxy-D-ribose 1-phosphate <=> 5-Methylthio-5-deoxy-D-ribulose 1-phosphate | cytoplasm | - | - | 14506228
5-Methylthio-5-deoxy-D-ribulose 1-phosphate dehydratase | 5-Methylthio-5-deoxy-D-ribulose 1-phosphate <=> 2,3-diketo-5-methylthio-1-phosphopentane + H2O | cytoplasm | - | - | 14506228
2,3-diketo-5-methylthio-1-phosphopentane degradation reaction | 2,3-diketo-5-methylthio-1-phosphopentane + 3 H2O <=> 2-keto-4-methylthiobutyrate + Formate + 6 H+ + Phosphate | cytoplasm | 3.1.3.77 | - | 14506228